Organism: Pseudomonas aeruginosa PAO1
Location: Cytoplasmic Membrane
General function: transport, cation transport
Specific function: transporter activity, cation transmembrane transporter activity

Reactions:
4-aminobutanoate[periplasm] + H+[periplasm] => 4-aminobutanoate[cytosol] + H+[cytosol]

Gene Ontology:
Component: membrane; integral component of membrane
Function: transporter activity; cation transmembrane transporter activity
Process: transport; cation transport

Protein: Resistance-Nodulation-Cell Division (RND) divalent metal cation efflux transporter CzcA RND divalent metal cation efflux transporter CzcA (czcA, PA2520)